UMP biosynthesis via de novo pathway in Vibrio vulnificus (strain YJ016)

Class: Pyrimidine metabolism

Sub-pathway: (S)-dihydroorotate from bicarbonate
Step 1 of 3: Carbamoyl phosphate synthase small chain, gene carA (VV0624), UniProt Q7MNU1, EC 6.3.5.5
  hydrogencarbonate + L-glutamine + 2 ATP + H2O = carbamoyl phosphate + L-glutamate + 2 ADP + phosphate + 2 H(+) [RHEA:18633]
  L-glutamine + H2O = L-glutamate + NH4(+) [RHEA:15889]
  Function: Small subunit of the glutamine-dependent carbamoyl phosphate synthetase (CPSase). CPSase catalyzes the formation of carbamoyl phosphate from the ammonia moiety of glutamine, carbonate, and phosphate donated by ATP, constituting the first step of 2 biosynthetic pathways, one leading to arginine and/or urea and the other to pyrimidine nucleotides. The small subunit (glutamine amidotransferase) binds and cleaves glutamine to supply the large subunit with the substrate ammonia.
  Evidence for the pathway: by sequence model
Step 1 of 3: Carbamoyl phosphate synthase large chain, gene carB (VV0625), UniProt Q7MNU0, EC 6.3.4.16, 6.3.5.5
  hydrogencarbonate + L-glutamine + 2 ATP + H2O = carbamoyl phosphate + L-glutamate + 2 ADP + phosphate + 2 H(+) [RHEA:18633]
  hydrogencarbonate + NH4(+) + 2 ATP = carbamoyl phosphate + 2 ADP + phosphate + 2 H(+) [RHEA:18029]
  Cofactors: Mg(2+), Mn(2+)
  Function: Large subunit of the glutamine-dependent carbamoyl phosphate synthetase (CPSase). CPSase catalyzes the formation of carbamoyl phosphate from the ammonia moiety of glutamine, carbonate, and phosphate donated by ATP, constituting the first step of 2 biosynthetic pathways, one leading to arginine and/or urea and the other to pyrimidine nucleotides. The large subunit (synthetase) binds the substrates ammonia (free or transferred from glutamine from the small subunit), hydrogencarbonate and ATP and carries out an ATP-coupled ligase reaction, activating hydrogencarbonate by forming carboxy phosphate which reacts with ammonia to form carbamoyl phosphate.
  Evidence for the pathway: by sequence model
Step 2 of 3: Aspartate carbamoyltransferase catalytic subunit, gene pyrB (VV2920), UniProt Q7MHF1, EC 2.1.3.2
  carbamoyl phosphate + L-aspartate = N-carbamoyl-L-aspartate + phosphate + H(+) [RHEA:20013]
  Evidence for the pathway: by sequence model
Step 3 of 3: Dihydroorotase, gene pyrC (VVA0407), UniProt Q7MFB3, EC 3.5.2.3
  (S)-dihydroorotate + H2O = N-carbamoyl-L-aspartate + H(+) [RHEA:24296]
  Cofactors: Zn(2+)
  Function: Catalyzes the reversible cyclization of carbamoyl aspartate to dihydroorotate.
  Evidence for the pathway: by sequence model

Sub-pathway: orotate from (S)-dihydroorotate (quinone route)
Step 1 of 1: Dihydroorotate dehydrogenase (quinone), gene pyrD (VV1654), UniProt Q7MKX3, EC 1.3.5.2
  (S)-dihydroorotate + a quinone = orotate + a quinol [RHEA:30187]
  Cofactors: FMN
  Location: Cell membrane; Peripheral membrane protein
  Evidence for the pathway: by sequence model

Sub-pathway: UMP from orotate
Step 1 of 2: Orotate phosphoribosyltransferase, gene pyrE (VV0280), UniProt Q7MPT2, EC 2.4.2.10
  orotidine 5'-phosphate + diphosphate = orotate + 5-phospho-alpha-D-ribose 1-diphosphate [RHEA:10380]
  Cofactors: Mg(2+)
  Evidence for the pathway: by sequence model
Step 2 of 2: Orotidine 5'-phosphate decarboxylase, gene pyrF (VV1304), UniProt Q7MLX2, EC 4.1.1.23
  orotidine 5'-phosphate + H(+) = UMP + CO2 [RHEA:11596]
  Evidence for the pathway: by sequence model
